Adora3 (adenosine A3 receptor)
Rattus norvegicus, PhosphoSitePlus regulatory sites

Protein type: GPCR, family 1; Membrane protein, integral; Membrane protein, multi-pass; Receptor, GPCR
UniProt: P28647

Modified sites with a known effect (3):
- T307 phosphorylation: RACRLCQtSDSLDSN | function: receptor desensitization, altered | PMID 10692494
- T318 phosphorylation: LDSNLEQtTE_____ | function: receptor desensitization, altered | PMID 10692494
- T319 phosphorylation: DSNLEQTtE______ | function: receptor desensitization, altered | PMID 10692494
